Causal activity model. Organism: Mus musculus.

1. activity of Large1 [mutant phenotype: PMID 20044576]
   occurs in: muscle tissue [PMID 20044576]
   is causally upstream of or within regulation of protein binding [mutant phenotype: PMID 20044576]
2. activity of Large1 [mutant phenotype: PMID 20044576]
   occurs in: muscle tissue [PMID 20044576]
   is causally upstream of or within protein modification process [mutant phenotype: PMID 20044576]
3. activity of Large1 [mutant phenotype: PMID 20044576]
   occurs in: muscle tissue [PMID 20044576]
   is causally upstream of or within protein phosphorylation [mutant phenotype: PMID 20044576]

Gene products: Large1

Model: Large1 mouse PMID:20044576